Glycerophospholipid metabolism in Haemophilus ducreyi (strain 35000HP / ATCC 700724)

Class: Membrane lipid metabolism

Member: Glycerol-3-phosphate dehydrogenase [NAD(P)+], gene gpsA (HD_0660), UniProt Q7VNA0, EC 1.1.1.94
  dihydroxyacetone phosphate + NADH + H(+) => sn-glycerol 3-phosphate + NAD(+) [RHEA:11092]
  dihydroxyacetone phosphate + NADPH + H(+) => sn-glycerol 3-phosphate + NADP(+) [RHEA:11096]
  Location: Cytoplasm
  Evidence for the pathway: by sequence model
